Functional roles, each with the reactions it catalyses.

GTP cyclohydrolase I (EC 3.5.4.16) type 1
  H2O + GTP => Formate + H+ + 7,8-Dihydroneopterin 3'-triphosphate (rxn00299)
  H2O + GTP <=> Formamidopyrimidine nucleoside triphosphate (rxn00302)
  2,5-Diamino-6-(5'-triphosphoryl-3',4'-trihydroxy-2'-oxopentyl)- amino-4-oxopyrimidine => H2O + 7,8-Dihydroneopterin 3'-triphosphate (rxn03174)
  H2O + Formamidopyrimidine nucleoside triphosphate <=> Formate + H+ + 2,5-Diaminopyrimidine nucleoside triphosphate (rxn03419)
  2,5-Diaminopyrimidine nucleoside triphosphate <=> 2,5-Diamino-6-(5'-triphosphoryl-3',4'-trihydroxy-2'-oxopentyl)- amino-4-oxopyrimidine (rxn03421)
GTP cyclohydrolase I (EC 3.5.4.16) type 2
  H2O + GTP => Formate + H+ + 7,8-Dihydroneopterin 3'-triphosphate (rxn00299)
  H2O + GTP <=> Formamidopyrimidine nucleoside triphosphate (rxn00302)
  2,5-Diamino-6-(5'-triphosphoryl-3',4'-trihydroxy-2'-oxopentyl)- amino-4-oxopyrimidine => H2O + 7,8-Dihydroneopterin 3'-triphosphate (rxn03174)
  H2O + Formamidopyrimidine nucleoside triphosphate <=> Formate + H+ + 2,5-Diaminopyrimidine nucleoside triphosphate (rxn03419)
  2,5-Diaminopyrimidine nucleoside triphosphate <=> 2,5-Diamino-6-(5'-triphosphoryl-3',4'-trihydroxy-2'-oxopentyl)- amino-4-oxopyrimidine (rxn03421)
6-pyruvoyl tetrahydrobiopterin synthase (EC 4.2.3.12)
  7,8-Dihydroneopterin 3'-triphosphate <=> Triphosphate + 6-Pyruvoyltetrahydropterin (rxn02986)
Putative DHNTP pyrophosphatase
  3 H2O + 7,8-Dihydroneopterin 3'-triphosphate => 3 Phosphate + 2 H+ + Dihydroneopterin (rxn03167)
Dihydroneopterin aldolase (EC 4.1.2.25)
  Dihydroneopterin <=> Glycolaldehyde + 6-hydroxymethyl dihydropterin (rxn02504)
Dihydropteroate synthase (EC 2.5.1.15)
  ABEE + 6-hydroxymethyl dihydropterin <=> H2O + Dihydropteroate (rxn02200)
  ABEE + 2-Amino-4-hydroxy-6-hydroxymethyl-7-8-dihydropteridinediphosphate => PPi + Dihydropteroate (rxn02201)
Dihydrofolate synthase (EC 6.3.2.12)
  ATP + L-Glutamate + Tetrahydrofolate <=> ADP + Phosphate + H+ + THF-L-glutamate (rxn00689)
  ATP + L-Glutamate + 10-Formyltetrahydrofolate <=> ADP + Phosphate + H+ + 10-Formyl-THF-L-glutamate (rxn01210)
  ATP + L-Glutamate + Dihydropteroate <=> ADP + Phosphate + H+ + Dihydrofolate (rxn01603)
Folylpolyglutamate synthase (EC 6.3.2.17)
  ATP + L-Glutamate + Tetrahydrofolate <=> ADP + Phosphate + H+ + THF-L-glutamate (rxn00689)
  ATP + L-Glutamate + 10-Formyltetrahydrofolate <=> ADP + Phosphate + H+ + 10-Formyl-THF-L-glutamate (rxn01210)
  ATP + L-Glutamate + Dihydropteroate <=> ADP + Phosphate + H+ + Dihydrofolate (rxn01603)
Alternative dihydrofolate reductase 2
  NADP + Tetrahydrofolate <=> NADPH + H+ + Dihydrofolate (rxn00686)
  NADP + Dihydrofolate <=> NADPH + H+ + Folate (rxn01602)
Dihydrofolate reductase (EC 1.5.1.3)
  NADP + Tetrahydrofolate <=> NADPH + H+ + Dihydrofolate (rxn00686)
  NADP + Dihydrofolate <=> NADPH + H+ + Folate (rxn01602)
FolM Alternative dihydrofolate reductase 1
  NADP + Tetrahydrofolate <=> NADPH + H+ + Dihydrofolate (rxn00686)
  NADP + Dihydrofolate <=> NADPH + H+ + Folate (rxn01602)
Serine hydroxymethyltransferase (EC 2.1.2.1)
  H2O + Glycine + 5-10-Methylenetetrahydrofolate <=> L-Serine + Tetrahydrofolate (rxn00692)
Methylenetetrahydrofolate dehydrogenase (NADP+) (EC 1.5.1.5)
  NADP + 5-10-Methylenetetrahydrofolate <=> NADPH + 5-10-Methenyltetrahydrofolate (rxn00907)
  H2O + 5-10-Methenyltetrahydrofolate <=> H+ + 10-Formyltetrahydrofolate (rxn01211)
Formate--tetrahydrofolate ligase (EC 6.3.4.3)
  ATP + Formate + Tetrahydrofolate <=> ADP + Phosphate + 10-Formyltetrahydrofolate (rxn00690)
  H2O + 5-10-Methenyltetrahydrofolate <=> H+ + 10-Formyltetrahydrofolate (rxn01211)
Thymidine kinase (EC 2.7.1.21)
  ATP + Thymidine <=> ADP + H+ + dTMP (rxn01143)
  ATP + Deoxyuridine <=> ADP + H+ + dUMP (rxn01518)
Para-aminobenzoate synthase, amidotransferase component (EC 2.6.1.85)
  L-Glutamine + Chorismate <=> L-Glutamate + ADC (rxn01257)
Para-aminobenzoate synthase, aminase component (EC 2.6.1.85)
  L-Glutamine + Chorismate <=> L-Glutamate + ADC (rxn01257)
Alternative Folylglutamate Synthase
  ATP + L-Glutamate + Tetrahydrofolate <=> ADP + Phosphate + H+ + THF-L-glutamate (rxn00689)
Transaldolase (EC 2.2.1.2)
  Glyceraldehyde3-phosphate + Sedoheptulose7-phosphate <=> D-fructose-6-phosphate + D-Erythrose4-phosphate (rxn01333)
5-formyltetrahydrofolate cyclo-ligase (EC 6.3.3.2)
  ATP + 5-Formyltetrahydrofolate => ADP + Phosphate + 5-10-Methenyltetrahydrofolate (rxn01653)
Methionyl-tRNA formyltransferase (EC 2.1.2.9)
  (nothing) <=> Protein biosynthesis (rxn13782)
Thymidylate synthase (EC 2.1.1.45)
  5-10-Methylenetetrahydrofolate + dUMP => dTMP + Dihydrofolate (rxn01520)
5-nucleotidase SurE (EC 3.1.3.5)
  H2O + dUMP => Phosphate + Deoxyuridine (rxn01521)
2-amino-4-hydroxy-6-hydroxymethyldihydropteridine pyrophosphokinase (EC 2.7.6.3)
  ATP + 6-hydroxymethyl dihydropterin <=> AMP + H+ + 2-Amino-4-hydroxy-6-hydroxymethyl-7-8-dihydropteridinediphosphate (rxn02503)
Dihydroneopterin triphosphate pyrophosphohydolase
  H2O + Dihydroneopterin phosphate => Phosphate + Dihydroneopterin (rxn03168)
  H2O + 7,8-Dihydroneopterin 3'-triphosphate => PPi + H+ + Dihydroneopterin phosphate (rxn03173)
Dihydroneopterin triphosphate pyrophosphohydolase type 2
  H2O + 7,8-Dihydroneopterin 3'-triphosphate => PPi + H+ + Dihydroneopterin phosphate (rxn03173)
Aminodeoxychorismate lyase (EC 4.1.3.38)
  ADC => Pyruvate + H+ + ABEE (rxn03841)

These steps belong to the SEED subsystem Folate Biosynthesis (Phoenix Copy).
Class: Cofactors, Vitamins, Prosthetic Groups, Pigments > Folate and pterines